Pathway figure: Metabolic engineering strategies of the entire lycopene pathway in E
Paper: Metabolic Engineering Escherichia coli for the Production of Lycopene. Zhaobao Wang, et al. Molecules. 2020 Jul;25(14):3136. PMC7397254, F2
Automatic matches of the figure's words to Homo sapiens gene names (unchecked): MT-CO2, PAEP, LDHB, LDHC, LDHA, IPMK

Caption: Metabolic engineering strategies of the entire lycopene pathway in E. coli. (The yellow arrow represents gene overexpression; the red “×” represents gene knockout or elimination of the pathway). Pps, phosphoenolpyruvate synthase; Pck, PEP carboxykinase; Ppc, PEP carboxylase; Ldh, lactate dehydrogenase; PoxB, pyruvate dehydrogenase; Ack, acetate kinase; Pta, phosphate acetyltransferase; Zwf, glucose-6-phosphate dehydrogenase; Pgi, glucosephosphate isomerase; GdhA, glutamate dehydrogenase; PykFA, pyruvate kinases; AceE, pyruvate dehydrogenase; FdhF, formate dehydrogenase H.
